Pathway: adenosylcobalamin biosynthesis
Organism: Geobacillus kaustophilus (strain HTA426)

Class: Cofactor biosynthesis

Member: Cobyric acid synthase, gene cobQ (GK1795), UniProt Q5KZ06
  Function: Catalyzes amidations at positions B, D, E, and G on adenosylcobyrinic A,C-diamide. NH(2) groups are provided by glutamine, and one molecule of ATP is hydrogenolyzed for each amidation.
  Evidence for the pathway: by sequence model

Sub-pathway: cob(II)yrinate a,c-diamide from sirohydrochlorin (anaerobic route)
Step 6 of 10: Cobalt-precorrin-5B C(1)-methyltransferase, gene cbiD (GK1801), UniProt Q5KZ00, EC 2.1.1.195
  Co-precorrin-5B + S-adenosyl-L-methionine = Co-precorrin-6A + S-adenosyl-L-homocysteine [RHEA:26285]
  Function: Catalyzes the methylation of C-1 in cobalt-precorrin-5B to form cobalt-precorrin-6A.
  Evidence for the pathway: by sequence model

Sub-pathway: adenosylcobalamin from cob(II)yrinate a,c-diamide
Step 7 of 7: Adenosylcobinamide-GDP ribazoletransferase, gene cobS (GK2260), UniProt Q5KXP1, EC 2.7.8.26
  alpha-ribazole + adenosylcob(III)inamide-GDP = adenosylcob(III)alamin + GMP + H(+) [RHEA:16049]
  alpha-ribazole 5'-phosphate + adenosylcob(III)inamide-GDP = adenosylcob(III)alamin 5'-phosphate + GMP + H(+) [RHEA:23560]
  Cofactors: Mg(2+)
  Location: Cell membrane; Multi-pass membrane protein
  Evidence for the pathway: by sequence model
